Amyotrophic Lateral Sclerosis
Organism: Homo sapiens
Source: DisGeNet, disease

Members (53):
1. ANG, ANXA11, ATXN2, C9orf72, CAMK1G, CCNF, CD40LG, CFAP410, CHCHD10, CHMP2B, DAO, DBR1, DCTN1, DPP6, EPHA4, ERBB4, FIG4, FUS, GFAP, GLE1, GSR, GSTP1, HNRNPA1, MATR3, MOBP, NEFH, NEK1, OPTN, PFN1, PLA2G4A, PON1, PON2, PON3, PPARGC1A, PRPH, PTGS2, SCFD1, SIGMAR1, SLC1A2, SLC6A1, SOD1, SOD2, SQSTM1, TAF15, TARDBP, TBK1, TNFRSF21, TP53, TREM2, UBQLN2
2. UNC13A, VAPB, VCP